Pathway: protoporphyrin-IX biosynthesis
Organism: Staphylococcus aureus (strain JH1)

Class: Porphyrin-containing compound metabolism

Sub-pathway: 5-aminolevulinate from L-glutamyl-tRNA(Glu)
Step 1 of 2: Glutamyl-tRNA reductase, gene hemA (SaurJH1_1764), UniProt A6U2E0, EC 1.2.1.70
  (S)-4-amino-5-oxopentanoate + tRNA(Glu) + NADP(+) = L-glutamyl-tRNA(Glu) + NADPH + H(+) [RHEA:12344]
  Function: Catalyzes the NADPH-dependent reduction of glutamyl-tRNA(Glu) to glutamate 1-semialdehyde (GSA).
  Evidence for the pathway: by sequence model
Step 2 of 2: Glutamate-1-semialdehyde 2,1-aminomutase 1, gene hemL1 (SaurJH1_1759), UniProt A6U2D5, EC 5.4.3.8
  (S)-4-amino-5-oxopentanoate = 5-aminolevulinate [RHEA:14265]
  Cofactors: pyridoxal 5'-phosphate
  Location: Cytoplasm
  Evidence for the pathway: by sequence model
Step 2 of 2: Glutamate-1-semialdehyde 2,1-aminomutase 2, gene hemL2 (SaurJH1_1952), UniProt A6U2W8, EC 5.4.3.8
  (S)-4-amino-5-oxopentanoate = 5-aminolevulinate [RHEA:14265]
  Cofactors: pyridoxal 5'-phosphate
  Location: Cytoplasm
  Evidence for the pathway: by sequence model

Sub-pathway: coproporphyrinogen-III from 5-aminolevulinate
Step 2 of 4: Porphobilinogen deaminase, gene hemC (SaurJH1_1762), UniProt A6U2D8, EC 2.5.1.61
  4 porphobilinogen + H2O = hydroxymethylbilane + 4 NH4(+) [RHEA:13185]
  Cofactors: dipyrromethane
  Evidence for the pathway: by sequence model
Step 4 of 4: Uroporphyrinogen decarboxylase, gene hemE (SaurJH1_1921), UniProt A6U2T7, EC 4.1.1.37
  uroporphyrinogen III + 4 H(+) = coproporphyrinogen III + 4 CO2 [RHEA:19865]
  Location: Cytoplasm
  Function: Catalyzes the decarboxylation of four acetate groups of uroporphyrinogen-III to yield coproporphyrinogen-III.
  Evidence for the pathway: by sequence model
